Type: protein
Organism: Homo sapiens

Curated causal relations that act on it:
EGFR (Epidermal growth factor receptor) down-regulates [this protein] by phosphorylation at Tyr660 (RLDGENIyIRHSNLM).
  Evidence (PMID 1647028; Homo sapiens): The phosphorylation site has been localized to the 8-kda domain, which has one tyrosine, tyrosine-418. The 8-kda region is required for the assembly of the spectrin/actin complex, and phosphorylation by egfr reduced the ability of [this protein] to promote the assembly of the spectrin/actin/[this protein] ternary complex

Regulated entity: EPB41
Identifier: P11171
Protein name: Protein 4.1